Methylsterol monooxygenase 2-2 (SMO2-2, UniProt Q8VWZ8)

Organism: Arabidopsis thaliana
Cofactors: Fe2+
EC: 1.14.18.9

Function:
Non-heme iron oxygenase involved in sterols biosynthesis. 24-ethylidenelophenol and 24-ethyllophenol are the preferred substrates.

Reactions catalysed:
24-Methylenelophenol => Episterol
24-Ethylidenelophenol => δ7-Avenasterol